Organism: Arabidopsis thaliana
Source: PlantGSEA

Genes (25):
- EXP26 (expansin-A25 protein)
- EXP3 (Barwin-like endoglucanases superfamily protein)
- EXPA1 (expansin A1)
- EXPA10 (expansin A10)
- EXPA11 (expansin 11)
- EXPA12 (expansin 12)
- EXPA13 (expansin A13)
- EXPA14 (expansin A14)
- EXPA15 (expansin A15)
- EXPA16 (expansin A16)
- EXPA17 (expansin A17)
- EXPA18 (expansin A18)
- EXPA2 (expansin A2)
- EXPA20 (expansin A20)
- EXPA21 (expansin A21)
- EXPA22 (expansin A22)
- EXPA23 (expansin A23)
- EXPA24 (expansin A24)
- EXPA25 (expansin A25)
- EXPA4 (expansin A4)
- EXPA5 (expansin A5)
- EXPA6 (expansin A6)
- EXPA7 (expansin A7)
- EXPA8 (expansin A8)
- EXPA9 (expansin A9)

Set: EXPANSINS_ALPHA-EXPANSIN_GENE_FAMILY
Expansins ,Alpha-Expansin Gene Family
Collection: other
